NAD(+) biosynthesis in Caulobacter vibrioides (strain ATCC 19089 / CIP 103742 / CB 15) (Caulobacter crescentus)

Class: Cofactor biosynthesis

Sub-pathway: iminoaspartate from L-aspartate (oxidase route)
Step 1 of 1: L-aspartate oxidase, gene nadB (CC_2913), UniProt Q9A4C3, EC 1.4.3.16
  L-aspartate + O2 => iminosuccinate + H2O2 [RHEA:25876]
  Cofactors: FAD
  Location: Cytoplasm
  Function: Catalyzes the oxidation of L-aspartate to iminoaspartate, the first step in the de novo biosynthesis of NAD(+).
  Evidence for the pathway: by similarity

Sub-pathway: quinolinate from iminoaspartate
Step 1 of 1: Quinolinate synthase, gene nadA (CC_2912), UniProt Q9A4C4, EC 2.5.1.72
  iminosuccinate + dihydroxyacetone phosphate => quinolinate + phosphate + 2 H2O + H(+) [RHEA:25888]
  Cofactors: [4Fe-4S] cluster
  Location: Cytoplasm
  Function: Catalyzes the condensation of iminoaspartate with dihydroxyacetone phosphate to form quinolinate.
  Evidence for the pathway: by sequence model
